MNXR170715: reaction in the MetaNetX namespace

Reaction: holo-[D-alanyl-carrier protein] + adenosine 3',5'-bisphosphate = apo-[D-alanyl-carrier protein] + CoA
Not balanced or not checked.
Compounds:
- holo-[D-alanyl-carrier protein] (MNXM1090832; rheaG:14102)
- adenosine 3',5'-bisphosphate (MNXM1103458; chebi:58343), C10H11N5O10P2, charge -4, SMILES NC1=NC=NC2=C1N=CN2[C@@H]1O[C@H](COP(=O)([O-])[O-])[C@@H](OP(=O)([O-])[O-])[C@H]1O
- apo-[D-alanyl-carrier protein] (MNXM1090911; rheaG:14529)
- CoA (MNXM727276; chebi:57287), C21H32N7O16P3S, charge -4, SMILES CC(C)(COP(=O)([O-])OP(=O)([O-])OC[C@H]1O[C@@H](N2C=NC3=C2N=CN=C3N)[C@H](O)[C@@H]1OP(=O)([O-])[O-])[C@@H](O)C(=O)NCCC(=O)NCCS

The same reaction in each source database:
- Rhea 56420: apo-[D-alanyl-carrier protein] + CoA = holo-[D-alanyl-carrier protein] + adenosine 3',5'-bisphosphate + H(+)
